Organism: Pseudomonas aeruginosa PAO1
Location: Extracellular
General function: protein secretion by the type II secretion system, protein transport by the Sec complex, interaction with host via protein secreted by type II secretion system

Protein: hypothetical protein (PA0572)